RHEA:74927: (3R)-3-[(carboxylmethyl)amino]fatty acid synthase

Enzyme classification: EC 4.3.2.11, (3R)-3-[(carboxylmethyl)amino]fatty acid synthase
Equation: (3R)-3-[(carboxymethyl)amino]butanoate + holo-[ACP] + H(+) = (2E)-butenoyl-[ACP] + glycine + H2O
Left side:
- (3R)-3-[(carboxymethyl)amino]butanoate [(3R)-3-[(carboxylmethyl)amino]butanoic acid zwitterion(1−)]: CHEBI:193081; formula C6H10NO4, charge -1; SMILES C[C@H](CC(=O)[O-])[NH2+]CC(=O)[O-]
- holo-[ACP]: GENERIC:9685; reactive part O-(pantetheine-4'-phosphoryl)-L-serine residue (CHEBI:64479)
- H(+) [hydron]: CHEBI:15378; formula H, charge 1; SMILES [H+]
Right side:
- (2E)-butenoyl-[ACP]: GENERIC:9627; reactive part O-(S-2E-butenoylpantetheine-4'-phosphoryl)-L-serine residue (CHEBI:78453)
- glycine [glycine zwitterion]: CHEBI:57305; formula C2H5NO2, charge 0; SMILES [NH3+]CC(=O)[O-]
- H2O [water]: CHEBI:15377; formula H2O, charge 0; SMILES O
Reaction SMILES (left to right): C[C@H](CC(=O)[O-])[NH2+]CC(=O)[O-].*N[C@@H](COP(=O)([O-])OCC(C)(C)[C@@H](O)C(=O)NCCC(=O)NCCS)C(*)=O.[H+]>>*N[C@@H](COP(=O)([O-])OCC(C)(C)[C@@H](O)C(=O)NCCC(=O)NCCSC(=O)/C=C/C)C(*)=O.[NH3+]CC(=O)[O-].[H]O[H]
Status: approved, chemically balanced.
Cross-references: MetaCyc RXN-22663
Specific form of: a (3R)-3-[(carboxymethyl)amino]fatty acid + holo-[ACP] + H(+) = a (2E)-enoyl-[ACP] + glycine + H2O (RHEA:74923)

Enzymes curated in Swiss-Prot (1 proteins, 1 organisms):
- Streptomyces coeruleorubidus: scoD, (2E)-enoyl-[ACP] glycyltransferase (P0DX13; physiological direction right-to-left; experimental; PMID:28634299, PMID:29906336)

Literature: PMID:29906336, PMID:28634299
